Organism: Mus musculus

Receptors in cell-cell communication lists:
- Kdr (Vascular endothelial growth factor receptor 2): listed by Baccin 2020, Cain 2020, ConnectomeDB2025, LIANA mouse consensus, NicheNet v1, OmniPath ligrecextra, Skelly 2018; inferred from the human pair; predicted; Cytokine; secreted ligand; curators' verdict: correct; PMID 20660291, 25810250, 27174917, 27894090
- Bmp15 (Bone morphogenetic protein 15): listed by OmniPath ligrecextra; inhibition
- Bmp2 (Bone morphogenetic protein 2): listed by OmniPath ligrecextra; PMID 15064755
- Bmp4 (Bone morphogenetic protein 4): listed by OmniPath ligrecextra; inhibition
- Bmp5 (Bone morphogenetic protein 5): listed by OmniPath ligrecextra; inhibition
- Bmp6 (Bone morphogenetic protein 6): listed by OmniPath ligrecextra; inhibition
- Bmp7 (Bone morphogenetic protein 7): listed by OmniPath ligrecextra; inhibition
- Bmp8a (Bone morphogenetic protein 8A): listed by OmniPath ligrecextra; inhibition
- Fgfr1 (Fibroblast growth factor receptor 1): listed by ConnectomeDB2025; inferred from the human pair; PMID 35624341
- Flt1 (Vascular endothelial growth factor receptor 1): listed by NicheNet v1; predicted
- Gdf5 (Growth/differentiation factor 5): listed by OmniPath ligrecextra; inhibition
- Gdf6 (Growth/differentiation factor 6): listed by OmniPath ligrecextra; inhibition
- Gdf7 (Growth/differentiation factor 7): listed by OmniPath ligrecextra; inhibition

Ligand: Grem1
Protein name: Gremlin-1